probable MFS metabolite transporter (PA1682)

Organism: Pseudomonas aeruginosa PAO1
Location: Cytoplasmic Membrane
General function: transmembrane transport